L-cystine beta-lyase
Rhea reaction RHEA:24927

Enzyme classification: EC 4.4.1.35, L-cystine beta-lyase
Equation: L-cystine + H2O = S-sulfanyl-L-cysteine + pyruvate + NH4(+)
Participants:
- L-cystine [L-cystine zwitterion]: CHEBI:35491; formula C6H12N2O4S2, charge 0; SMILES [NH3+][C@@H](CSSC[C@H]([NH3+])C(=O)[O-])C(=O)[O-]
- H2O [water]: CHEBI:15377; formula H2O, charge 0; SMILES O
- S-sulfanyl-L-cysteine [3-disulfanyl-L-alanine zwitterion]: CHEBI:58591; formula C3H7NO2S2, charge 0; SMILES [NH3+][C@@H](CSS)C(=O)[O-]
- pyruvate: CHEBI:15361; formula C3H3O3, charge -1; SMILES CC(=O)C(=O)[O-]
- NH4(+) [ammonium]: CHEBI:28938; formula H4N, charge 1; SMILES [NH4+]
Reaction SMILES (left to right): [NH3+][C@@H](CSSC[C@H]([NH3+])C(=O)[O-])C(=O)[O-].[H]O[H]>>[NH3+][C@@H](CSS)C(=O)[O-].CC(=O)C(=O)[O-].[H][N+]([H])([H])[H]
Status: approved, chemically balanced.
Gene Ontology function: GO:0044540 L-cystine L-cysteine-lyase (deaminating) activity
Cross-references: MetaCyc CYSTHIOCYS-RXN; KEGG R02408
Comment: Multi-step reaction: RHEA:52040 + RHEA:40667 + RHEA:40671

Enzymes curated in Swiss-Prot (1 proteins, 1 organisms):
- Arabidopsis thaliana (Mouse-ear cress): CORI3, Cystine lyase CORI3 (Q9SUR6; experimental; PMID:12525491)

Literature: PMID:27396740, PMID:12525491
